pluronic block copolymer p85
Mus musculus, Comparative Toxicogenomics Database, MeSH C422648

Interactions in context:
- pluronic block copolymer p85 inhibits the reaction [ABCG2 protein results in increased export of abacavir] (PMID 19056916)
- pluronic block copolymer p85 inhibits the reaction [ABCG2 protein results in increased export of Zidovudine] (PMID 19056916)
